A drug

## Properties
  Source: Nandina domestica
  Component: Domestine, Isocorydine

## Efficacy
  Antitussive

This drug is Nandina fruit (Non-JPS).
KEGG drug D09228
Also called: Nandinae fructus

## Classification
  Therapeutic category of drugs in Japan > 5  Crude drugs and Chinese medicine formulations > 51  Crude drugs > 510  Crude drugs > 5100  Crude drugs
  Classification of Japanese OTC drugs > Agents for respiratory organs > 26 Antitussives and expectorants
  Risk category of Japanese OTC drugs > Third-class OTC drugs > Crude drugs > Nandina fruit
  Crude drugs > Dicot plants: others > Berberidaceae (barberry family)
  Drugs listed in the Japanese Pharmacopoeia > Crude drugs (non-JPS)

## Comment
  Berberidaceae (barberry family) Nandina domestica fruit; Standards for non-pharmacopoeial crude drugs
  Therapeutic category: 5100
  Product: D09228<JP>

## Cross-references
  PubChem: 96025908
